MNXR199022: reaction in the MetaNetX namespace

Reaction: 19-Hydroxycucurbitadienol + [Oxidized NADPH---hemoprotein reductase] + H2O = cucurbitadienol + [Reduced NADPH---hemoprotein reductase] + O2
Not balanced or not checked.
Compounds:
- 19-Hydroxycucurbitadienol (MNXM1556130; keggC:C22433), C30H50O2, charge 0, SMILES CC(C)=CCC[C@@H](C)[C@H]1CC[C@@]2(C)[C@@H]3CC=C4[C@@H](CC[C@H](O)C4(C)C)[C@]3(CO)CC[C@]12C
- [Oxidized NADPH---hemoprotein reductase] (MNXM729103; keggC:C03161)
- H2O (WATER; mnx:WATER), H2O, charge 0, SMILES [H]O[H]
- cucurbitadienol (MNXM5105; chebi:62456), C30H50O, charge 0, SMILES CC(C)=CCC[C@@H](C)[C@H]1CC[C@@]2(C)[C@@H]3CC=C4[C@@H](CC[C@H](O)C4(C)C)[C@]3(C)CC[C@]12C
- [Reduced NADPH---hemoprotein reductase] (MNXM728239; keggC:C03024)
- O2 (MNXM735438; chebi:15379), O2, charge 0, SMILES O=O
EC numbers: 1.14.14.-

The same reaction in each source database:
- KEGG R12833: Cucurbitadienol + [Reduced NADPH---hemoprotein reductase] + Oxygen <=> 19-Hydroxycucurbitadienol + [Oxidized NADPH---hemoprotein reductase] + H2O
